# CDKN1B
Organism: Homo sapiens
Identifier: P46527
Protein name: Cyclin-dependent kinase inhibitor 1B

Regulation collected from pathway and interaction resources:
CDK2 (Cyclin-dependent kinase 2) inhibits (majority of sources) or activates CDKN1B [BEL-Large-Corpus, BioGRID, HINT, HPRD, InnateDB, IntAct, Lit-BM-17, NetPath, NetworKIN, PhosphoPoint, PhosphoSite, REACH, RLIMS-P, SIGNOR, SPIKE, Sparser, Wang, iPTMnet, phosphoELM; PMID 10323868, 10393546, 11940657, 12042314, 15355997, 15469821, 15619620, 15652749, 15890360, 16326706, 17053782, 17254966, 17254967, 17418410, 17671428, 17698606, 21423803, 24358021, 25852190, 26496610, 28666995, 30976006, 31822694, 33422522, 33536622, 33961781, 34591612, 35271311, 37400515, 8684460, 9192873, 9724724, 9736735, 12972555, 25241761, 10831586, 12093740, 12482975, 12700233, 14504289, 15302935, 15735731, 17570479, 10198259, 10585280, 12417722, 12529437, 12800980, 15557281, 15647383, 16782892, 18285702, 18615582, 18850315, 19631451, 21439954, 23455922, 23602568, 26186194, 26450989, 27175940, 8978686, 9218599, 9311993, 9380407, 9632134, 9658399, 9660939, 10809788, 10679394, 11223033, 11463388, 11485822, 11565035, 12188931, 12753918, 14597415, 15011833, 15122251, 15212693, 15475007, 15980415, 15996662, 16229012, 16492801, 16780593, 17088910, 17096381, 17409098, 17602833, 17997402, 18384876, 19204084, 19648963, 19908243, 20519948, 20810788, 21187893, 21423214, 21424700, 22028818, 22120635, 22492278, 22721951, 22733130, 22988851, 23029392, 23255047, 23409140, 23589337, 23762493, 24336329, 25463440, 25486476, 25818643, 26279144, 26416244, 26701207, 26987798, 27282251, 28488737, 28601655, 30003124, 30534074, 30992462, 31080801, 32429232, 33166394, 34068643, 34407842, 9388487, 9399644, 16189514]
SKP2 (S-phase kinase-associated protein 2) inhibits (majority of sources) or activates CDKN1B [ACSN, BioGRID, HINT, HPRD, InnateDB, IntAct, KEGG, KEGG-MEDICUS, LMPID, Lit-BM-17, REACH, SIGNOR, SPIKE, Wang; PMID 11516665, 12820959, 15071497, 15147722, 15340381, 15688063, 15075339, 15735731, 20160482, 21503567, 32265224, 35247157, 10559916, 11463388, 11565034, 12140288, 12813041, 15469821, 16209941, 16774918, 18239684, 18805092, 19112177, 20160477, 20663873, 22310285, 22632967, 22959436, 23910095, 23911321, 27565346, 33536622, 37400515, 12529174, 12042314, 15355997, 19686743, 21237244, 22524983, 24085301, 26450989, 17088910, 25744769, 26528715, 15998794, 17409098, 16189514]
AKT1 (RAC-alpha serine/threonine-protein kinase) inhibits (majority of sources) or activates CDKN1B [ACSN, BioGRID, ELM, HINT, HPRD, HPRD-phos, InnateDB, IntAct, Lit-BM-17, NCI-PID, NetworKIN, PhosphoPoint, PhosphoSite, REACH, RLIMS-P, Reactome, SIGNOR, SPIKE, Sparser, dbPTM, iPTMnet, phosphoELM; PMID 10722653, 10949026, 11715018, 11756412, 11923280, 12851486, 15169778, 15808505, 16697215, 17052453, 17680028, 18372248, 18570873, 18593906, 18636226, 20138985, 20214616, 20398329, 20832730, 9812896, 16780593, 12244301, 12042314, 14504289, 25241761, 35512704, 17570479, 12244302, 12244303, 18710949, 20688159, 23576547, 24651496, 26053093, 14967450, 23400686, 16288292, 19377290, 19829074, 22119715, 16209941]
SGK1 (Serine/threonine-protein kinase Sgk1) inhibits CDKN1B [ACSN, HPRD, InnateDB, PhosphoSite, REACH, SIGNOR, Sparser, iPTMnet, phosphoELM; PMID 11154281, 11500365, 18570873, 18636226, 18925875, 19584721, 20338997, 20832730, 12244301, 12244302, 12244303, 15057270, 15280662, 15579463, 15743786, 16790529, 17934340, 18519679, 18593906, 18710949, 19118035, 21715331, 22139837, 23230143, 23707388, 25684140, 26223520, 26684356, 26701207, 27197201, 33316141, 20966355, 21531565, 24949832, 26344141, 31863533, 32728395, 33542904]
CDK4 (Cyclin-dependent kinase 4) acts on CDKN1B [HINT, HPRD, IntAct, Lit-BM-17, NetPath, PhosphoPoint, SPIKE, Sparser; PMID 11360184, 11940657, 16326706, 17053782, 19470470, 23543736, 31831640, 32707033, 33961781, 34591612, 9106657, 10908655, 25241761, 10198259, 15695403, 16782892, 18285702, 18615582, 18850315, 20837141, 21439954, 23602568, 23707388, 26186194, 8978686, 9311993, 9464540, 9632134, 9658399, 14597415, 29899857, 16189514]
CCNE1 (G1/S-specific cyclin-E1) activates CDKN1B [ELM, HINT, IntAct, LMPID, Lit-BM-17, SPIKE, Wang; PMID 12501191, 31831640, 7753174, 8684460, 9488039, 10393546, 11940657, 15469821, 17254966, 17254967, 19470470, 31822694, 33961781, 34591612, 8756624, 9192873, 9632134, 25241761, 12529437, 17293600, 20837141, 27175940, 8891332, 8978686, 9218599, 9311993, 9660939, 9716181, 9891079, 17145710]
MAPK3 (Mitogen-activated protein kinase 3) inhibits CDKN1B [HPRD, PhosphoSite, SIGNOR, iPTMnet, phosphoELM; PMID 10375532, 10781063, 10831586, 10931950, 11425869, 11726503, 11889117, 12140288, 12529437, 12700233, 12907657, 15735731, 16160006, 16880511, 17209046, 17254966, 17254967, 17409098, 19473963, 19584057, 21715330, 25132260, 26528715, 27140628, 30976006, 33574916, 34407842]
UHMK1 (Serine/threonine-protein kinase Kist) activates CDKN1B [ACSN, HPRD, PhosphoPoint, PhosphoSite, REACH, RLIMS-P, Reactome, SIGNOR, Sparser, dbPTM, iPTMnet, phosphoELM; PMID 18636226, 19887899, 12042314, 12093740, 12482975, 14504289, 15302935, 15735731, 10831586, 12782393, 18384876, 20811053, 21045138, 26528715, 27259381, 30393128, 32086342, 33444777]
CDK5 (Cyclin-dependent kinase 5) inhibits CDKN1B [HINT, HPRD, IntAct, Lit-BM-17, PhosphoPoint, REACH, RLIMS-P, SIGNOR, Sparser, iPTMnet; PMID 15890360, 23543736, 25852190, 32707033, 33961781, 34591612, 23455922, 23602568, 26186194, 20519948, 20810788, 23294285, 25205104, 25452716, 26146988, 27283769, 32086342]
FOXO3 (Forkhead box protein O3) activates (majority of sources) or inhibits CDKN1B [ACSN, SPIKE, Wang; PMID 10783894, 11094066, 11154281, 11994454, 15084260, 15509806, 16288288, 17646672, 17940099, 18644865, 19380174, 19564415, 20673124, 21613825, 21708191, 14976264, 15930121]
CKS1B (Cyclin-dependent kinases regulatory subunit 1) activates CDKN1B [ACSN, HINT, HPRD, Lit-BM-17, Wang; PMID 11516665, 12820959, 15071497, 15147722, 15340381, 15688063, 12140288, 12813041, 16209941, 18805092, 33536622, 33961781, 37400515, 19584057]
FOXO1 (Forkhead box protein O1) activates CDKN1B [ACSN, SPIKE, Wang; PMID 10783894, 11094066, 11154281, 11994454, 15084260, 15668399, 17646672, 17940099, 19380174, 20673124, 21613825, 21708191, 11073996]
PRKAA1 (5'-AMP-activated protein kinase catalytic subunit alpha-1) activates CDKN1B [HPRD, PhosphoSite, REACH, SIGNOR, Sparser, iPTMnet, phosphoELM; PMID 12042314, 14504289, 17053782, 17237771, 19672859, 21423803, 24336329, 26307683, 33755959, 23707388, 25122135, 30033086]
SRC (Proto-oncogene tyrosine-protein kinase Src) inhibits CDKN1B [HPRD, HPRD-phos, PhosphoSite, REACH, RLIMS-P, Reactome, SIGNOR, SPIKE, Sparser, dbPTM, iPTMnet, phosphoELM; PMID 17254967, 18627125, 20519948, 20966355, 21045138, 22570868, 28522571, 28882106, 29899857, 32664483, 33166394, 17145710]
CDK1 (Cyclin-dependent kinase 1) inhibits CDKN1B [HINT, IntAct, PhosphoSite, REACH, RLIMS-P, SIGNOR, Sparser, iPTMnet; PMID 23543736, 24358021, 31822694, 32707033, 33961781, 34591612, 10931950, 16492801, 21490307, 23455152, 25032860]
UBE2D2 (Ubiquitin-conjugating enzyme E2 D2) acts on CDKN1B [ACSN, HINT; PMID 10721693, 10722742, 12820959, 15147722, 15169778, 15340381, 18006823, 19440234, 19459846, 18805092, 19123975]
CDK6 (Cyclin-dependent kinase 6) activates (majority of sources) or inhibits CDKN1B [HINT, HPRD, IntAct, Lit-BM-17, PhosphoSite, REACH, RLIMS-P, SIGNOR, iPTMnet, phosphoELM; PMID 33961781, 34591612, 25241761, 11360184, 16782892, 18615582, 21439954, 16160006, 22375140, 24086175]
COPS5 (COP9 signalosome complex subunit 5) inhibits CDKN1B [BioGRID, HINT, HPRD, IntAct, REACH, SPIKE, Wang; PMID 18202760, 22350412, 24671224, 12082530, 15480426, 15688030, 16951171, 24949832, 18926707, 17145710]
CUL1 (Cullin-1) inhibits (majority of sources) or activates CDKN1B [ACSN, HINT, IntAct, SIGNOR, Wang; PMID 11516665, 12820959, 15071497, 15147722, 15340381, 15688063, 11961546, 18805092, 22959436, 12835716]
RPS6KA1 (Ribosomal protein S6 kinase alpha-1) activates CDKN1B [ACSN, HPRD, PhosphoSite, REACH, RLIMS-P, SIGNOR, Sparser, iPTMnet, phosphoELM; PMID 16286006, 18570873, 18636226, 21233202, 19470470, 21062737, 21981278, 24097826, 27510838, 29410088]
FOXO4 (Forkhead box protein O4) activates CDKN1B [ACSN, Wang; PMID 10217147, 10783894, 11094066, 11313479, 11994454, 12391153, 15509806, 17646672, 20673124]
UBE2M (NEDD8-conjugating enzyme Ubc12) activates CDKN1B [ACSN, Wang; PMID 10721693, 10722742, 12820959, 15147722, 15169778, 15340381, 18006823, 19440234, 19459846]
DYRK1B (Dual specificity tyrosine-phosphorylation-regulated kinase 1B) activates CDKN1B [ACSN, REACH, RLIMS-P, SIGNOR, Sparser, iPTMnet, phosphoELM; PMID 18636226, 19887899, 15010468, 15546868, 18818203, 23528858, 25476896, 26307683]
GSK3B (Glycogen synthase kinase-3 beta) activates CDKN1B [ACSN, NetworKIN, REACH, SIGNOR, Sparser; PMID 11124803, 12459251, 12615961, 14536078, 16039586, 20537194, 17570479, 21439087]
CCNE2 (G1/S-specific cyclin-E2) inhibits CDKN1B [HINT, HPRD, IntAct, Lit-BM-17, Wang; PMID 17254966, 24358021, 33961781, 34591612, 9840943, 9858585, 9840927]
CDK16 (Cyclin-dependent kinase 16) inhibits CDKN1B [HINT, PhosphoSite, REACH, RLIMS-P, SIGNOR, Sparser, iPTMnet; PMID 33961781, 34591612, 25205104, 25790448, 27351680, 29629337, 32086342]
LYN (Tyrosine-protein kinase Lyn) inhibits CDKN1B [HPRD, HPRD-phos, PhosphoSite, REACH, Reactome, SIGNOR, SPIKE, Sparser, iPTMnet, phosphoELM; PMID 17254966, 33147476, 17254967, 20966355, 21423214, 22988851, 17145710]
MAPK1 (Mitogen-activated protein kinase 1) activates CDKN1B [BEL-Large-Corpus, HPRD, PhosphoNetworks, PhosphoSite, REACH, SIGNOR, iPTMnet, phosphoELM; PMID 10831586, 12042314, 12700233, 15735731, 9192873, 15212693, 23029392]
SKP1 (S-phase kinase-associated protein 1) activates CDKN1B [ACSN, Lit-BM-17, Wang; PMID 11516665, 12820959, 15071497, 15147722, 15340381, 15688063, 16209941]
STMN1 (Stathmin) acts on CDKN1B [HINT, HPRD, REACH, SPIKE, Sparser; PMID 15652749, 21423803, 14680481, 19648963, 21948550, 26244023, 17145710]
ABL1 (Tyrosine-protein kinase ABL1) inhibits CDKN1B [HPRD, HPRD-phos, PhosphoSite, REACH, RLIMS-P, Reactome, SIGNOR, dbPTM, iPTMnet, phosphoELM; PMID 17254966, 16195327, 17908796, 22276948, 17254967, 22988851]
BRCA1 (Breast cancer type 1 susceptibility protein) activates CDKN1B [ACSN, Wang; PMID 11877377, 15459660, 19793801, 20029420, 21060331, 21337561]
TP53 (Cellular tumor antigen p53) activates CDKN1B [ACSN, KEGG, REACH; PMID 20066118, 20182602, 20457558, 21340684, 6396087, 28230855]
YWHAQ (14-3-3 protein theta) inhibits CDKN1B [DOMINO, HINT, HPRD, InnateDB, IntAct, SIGNOR, SPIKE; PMID 12042314, 14504289, 17470459, 18281517, 18593906, 16713569]
RPS6KA2 (Ribosomal protein S6 kinase alpha-2) acts on CDKN1B [ACSN, HPRD, PhosphoSite, phosphoELM; PMID 16286006, 18570873, 18636226, 21233202, 14504289]
ATM (Serine-protein kinase ATM) activates CDKN1B [PhosphoSite, REACH, RLIMS-P, SIGNOR, SPIKE, Sparser, iPTMnet; PMID 27611996, 30208970, 32933137, 17525332]
FOXM1 (Forkhead box protein M1) acts on CDKN1B [SPIKE; PMID 12221098, 15082532, 16314512, 16452231]
RCHY1 (RING finger and CHY zinc finger domain-containing protein 1) inhibits CDKN1B [ACSN, BioGRID, SPIKE; PMID 18006823, 19459846, 21236467, 19445020]
YWHAE (14-3-3 protein epsilon) inhibits CDKN1B [HINT, HPRD, InnateDB, SIGNOR, SPIKE; PMID 12042314, 14504289, 15057270, 16189514]
MYC (Myc proto-oncogene protein) inhibits CDKN1B [Lit-BM-17, REACH, Sparser, Wang; PMID 26701207, 24704206, 31822694]
PIM2 (Serine/threonine-protein kinase pim-2) acts on CDKN1B [ACSN, REACH, Sparser, iPTMnet; PMID 18593906, 21062737, 24505470]
SPDYA (Speedy protein A) acts on CDKN1B [HINT, HPRD, HuRI, REACH; PMID 12972555, 28666995, 24037419]
TSC2 (Tuberin) acts on CDKN1B [HINT, HPRD, InnateDB, REACH; PMID 15355997, 17470459, 18570873]
AKT2 (RAC-beta serine/threonine-protein kinase) inhibits CDKN1B [ACSN, Reactome, SIGNOR, Wang, iPTMnet; PMID 18593906, 12244303]
CCNH+CDK7+MNAT1 complex activates CDKN1B [SPIKE; PMID 16782892, 18319725]
CDK3 (Cyclin-dependent kinase 3) acts on CDKN1B [HINT, HPRD, PhosphoPoint; PMID 33961781, 9811456]
CUL1+SKP1+SKP2 complex inhibits CDKN1B [SIGNOR; PMID 10375532, 10559916]
HIPK2 (Homeodomain-interacting protein kinase 2) activates CDKN1B [HPRD, PhosphoSite, REACH, RLIMS-P, SIGNOR, iPTMnet, phosphoELM; PMID 21715331, 24806449]
JAK2 (Tyrosine-protein kinase JAK2) inhibits CDKN1B [REACH, RLIMS-P, Reactome, SIGNOR, Sparser, iPTMnet; PMID 21423214, 25463440]
PIM1 (Serine/threonine-protein kinase pim-1) inhibits CDKN1B [ACSN, HPRD, PhosphoSite, REACH, SIGNOR, Sparser, iPTMnet, phosphoELM; PMID 18593906, 21062737]
PIM3 (Serine/threonine-protein kinase pim-3) acts on CDKN1B [ACSN, REACH, Sparser, iPTMnet; PMID 18593906, 21062737]
PRKDC (DNA-dependent protein kinase catalytic subunit) acts on CDKN1B [PhosphoSite; PMID 26829051, 27611996]
RHOA (Transforming protein RhoA) inhibits CDKN1B [BioGRID, DIP, Wang; PMID 23333463, 19470470]
RPS6KA3 (Ribosomal protein S6 kinase alpha-3) acts on CDKN1B [HPRD, PhosphoNetworks, PhosphoSite, iPTMnet, phosphoELM; PMID 12042314, 14504289]
YES1 (Tyrosine-protein kinase Yes) acts on CDKN1B [HPRD, PhosphoSite, SPIKE, iPTMnet, phosphoELM; PMID 17254967, 17145710]
YWHAH (14-3-3 protein eta) inhibits CDKN1B [HINT, HPRD, InnateDB, SIGNOR; PMID 12042314, 14504289]
AKT3 (RAC-gamma serine/threonine-protein kinase) inhibits CDKN1B [ACSN, KEGG, Reactome, Wang; PMID 18593906]
BTRC+CUL1+SKP1 complex inhibits CDKN1B [SIGNOR; PMID 12835716]
CAMK1 (Calcium/calmodulin-dependent protein kinase type 1) activates CDKN1B [PhosphoSite, REACH, RLIMS-P, SIGNOR, Sparser, iPTMnet; PMID 23707388]
CCNE1+CDK2 complex activates CDKN1B [SPIKE; PMID 18319725]
CCNY+CDK16 complex inhibits CDKN1B [SIGNOR; PMID 25205104]
CDC14A (Dual specificity protein phosphatase CDC14A) acts on CDKN1B [DEPOD; PMID 12134069]
CDK8 (Cyclin-dependent kinase 8) inhibits CDKN1B [REACH, RLIMS-P, SIGNOR, Sparser; PMID 25818643]
CDKN1A (Cyclin-dependent kinase inhibitor 1) acts on CDKN1B [Reactome, SPIKE; PMID 16189514]
CHUK (Inhibitor of nuclear factor kappa-B kinase subunit alpha) inhibits CDKN1B [REACH, SIGNOR, Sparser; PMID 23602409]
CSNK2A1 (Casein kinase II subunit alpha) acts on CDKN1B [PhosphoSite, iPTMnet, phosphoELM; PMID 15034923]
CSNK2A1+CSNK2B complex acts on CDKN1B [SPIKE; PMID 15034923]
CUL1+FBXW7+RBX1+SKP1 complex inhibits CDKN1B [SPIKE; PMID 15199159]
DYRK1A (Dual specificity tyrosine-phosphorylation-regulated kinase 1A) activates CDKN1B [REACH, SIGNOR, Sparser; PMID 24806449]
E2F1 (Transcription factor E2F1) activates CDKN1B [ACSN, Wang; PMID 15713665]
EPHB3 (Ephrin type-B receptor 3) inhibits CDKN1B [REACH, SIGNOR, Sparser; PMID 10389236]
FLT3 (Receptor-type tyrosine-protein kinase FLT3) inhibits CDKN1B [SIGNOR, Sparser; PMID 28522571]
JAG1 (Protein jagged-1) activates CDKN1B [SPIKE; PMID 16495313]
KMT2A (Histone-lysine N-methyltransferase 2A) activates CDKN1B [SPIKE; PMID 16997566]
PPM1D (Protein phosphatase 1D) inhibits CDKN1B [SIGNOR; PMID 31959038]
PPM1G (Protein phosphatase 1G) activates CDKN1B [SIGNOR; PMID 27822412]
PRKAA1+PRKAA2+PRKAB1+PRKAB2+PRKAG1+PRKAG2+PRKAG3 complex activates CDKN1B [SPIKE; PMID 17237771]
PTPN11 (Tyrosine-protein phosphatase non-receptor type 11) activates CDKN1B [SIGNOR; PMID 19066472]
RANBP2 (E3 SUMO-protein ligase RanBP2) inhibits CDKN1B [SIGNOR; PMID 28882106]
RNF123+UBAC1 complex inhibits CDKN1B [SIGNOR; PMID 15531880]
RNF7 (RING-box protein 2) inhibits CDKN1B [SIGNOR; PMID 23136067]
SIRT1 (NAD-dependent protein deacetylase sirtuin-1) activates CDKN1B [REACH, Sparser, Wang; PMID 34407842]
SMAD3 (SMAD family member 3) activates CDKN1B [Sparser, Wang; PMID 19525370]
STAT1 (Signal transducer and activator of transcription 1-alpha/beta) activates CDKN1B [SPIKE; PMID 17992189]
SYVN1 (E3 ubiquitin-protein ligase synoviolin) inhibits CDKN1B [SIGNOR; PMID 27417417]
TAF1 (Transcription initiation factor TFIID subunit 1) activates CDKN1B [SPIKE; PMID 18684994]
Signalling regulators without a cited paper, each inhibits CDKN1B: BRAF, FOS, HES1, ITGAV, ITGB3, JUN, MAX, TRIM28, VTN [Wang]; CUL1+RBX1+SKP1+SKP2 [KEGG-MEDICUS]
Signalling regulators without a cited paper, each acts on CDKN1B: CAMK2A [HPRD, PhosphoSite, iPTMnet, phosphoELM]; PDK1, RPS6KA4, RPS6KA5, RPS6KA6, RSKR [HPRD, PhosphoSite, phosphoELM]; PPM1H [DEPOD]
Signalling regulators without a cited paper, each activates CDKN1B: CTCF, CTNNB1, DDB1, FOXA1, IFNG, IRF1, NEDD8, PCNA, RASSF1, RBX1, TFDP1, TFDP2 [Wang]
MYC (Myc proto-oncogene protein) represses transcription of CDKN1B [ExTRI, GEREDB, IntAct, RegNetwork, SIGNOR, TRED, DoRothEA confidence D; PMID 10970882, 11060032, 11221849, 11313917, 12393444, 12937171, 14729654, 15100294, 15507530, 18356167, 18393360, 18838534, 19158484, 19201832, 20059402, 21120446, 21245140, 21818355, 21840777, 22210745, 22343917, 23722468]
SP1 (Transcription factor Sp1) induces transcription of CDKN1B [DoRothEA-A, ExTRI, HTRI, HTRIdb, NTNU.Curated, TFactS, TRRD, TRRUST, DoRothEA confidence A; PMID 10072762, 10542271, 11231912, 12773549, 12907235, 12907249, 15064717, 15899840, 15951157, 16105842, 16518840, 18355800, 19145069, 19433067, 21131823, 22415074, 23184467, 9349726]
FOXO3 (Forkhead box protein O3) induces transcription of CDKN1B [ExTRI, GEREDB, IntAct, KEGG, SIGNOR; PMID 10783894, 11094066, 14981546, 15100294, 17522055, 18312651, 18393360, 18593906, 18687691, 18787071, 19168439, 19244250, 19911116, 21249150, 21752881, 21840777, 22930444]
FOXO1 (Forkhead box protein O1) induces transcription of CDKN1B [ExTRI, KEGG, NTNU.Curated, SIGNOR, TFactS, TFe, TRRUST, DoRothEA confidence A; PMID 11094066, 12359217, 12391153, 17015685, 18593906, 18787071, 19281796, 21418583, 23160481, 30519351]
TP53 (Cellular tumor antigen p53) induces transcription of CDKN1B [ExTRI, GEREDB, KEGG, TRRUST, DoRothEA confidence A; PMID 10516009, 14984207, 15145945, 15988033, 19235838, 19427386, 21478095]
FOXO4 (Forkhead box protein O4) induces transcription of CDKN1B [ExTRI, GEREDB, GOA, KEGG, TFe, DoRothEA confidence A; PMID 10783894, 11689711, 12964026, 15688030, 15905404, 20570964]
E2F1 (Transcription factor E2F1) induces transcription of CDKN1B [ENCODE-proximal, ExTRI, NTNU.Curated, TFactS; PMID 15713665, 19077036, 21840777, 22955272, 23393547]
HES1 (Transcription factor HES-1) represses transcription of CDKN1B [ExTRI, GOA, Pavlidis2021; PMID 15870295, 19541765, 19598246, 19609448, 22311706]
FOXM1 (Forkhead box protein M1) represses transcription of CDKN1B [ExTRI, GEREDB, NTNU.Curated, TFe, DoRothEA confidence A; PMID 16556734, 16955137, 17984092, 19235838]
AR (Androgen receptor) induces transcription of CDKN1B [ExTRI, HTRIdb; PMID 17522055, 18687691, 20610535]
CUX1 (Homeobox protein cut-like 1) represses transcription of CDKN1B [ExTRI, NTNU.Curated, Pavlidis2021, TRRUST, DoRothEA confidence D; PMID 11969263, 18356167, 19332113]
CUX1 (Protein CASP) represses transcription of CDKN1B [ExTRI, NTNU.Curated, Pavlidis2021, TRRUST, DoRothEA confidence D; PMID 11969263, 18356167, 19332113]
HIF1A (Hypoxia-inducible factor 1-alpha) induces transcription of CDKN1B [GEREDB, KEGG, RegNetwork, TRED, DoRothEA confidence A; PMID 19342889, 19940121, 20138114]
JUN (Transcription factor Jun) represses transcription of CDKN1B [ExTRI, NTNU.Curated; PMID 10700231, 19959471, 20566634]
KLF4 (Krueppel-like factor 4) induces transcription of CDKN1B [ExTRI, NTNU.Curated, TRRUST, DoRothEA confidence D; PMID 18559508, 21763782, 22170594]
KMT2A (Histone-lysine N-methyltransferase 2A) induces transcription of CDKN1B [ARACNe-GTEx, ExTRI, GEREDB, IntAct, KEGG, DoRothEA confidence A; PMID 16169901, 19031738, 19318494]
NR4A1 (Nuclear receptor subfamily 4immunitygroup A member 1) inhibits (majority of sources) or activates CDKN1B [GEREDB, TRRUST, DoRothEA confidence D; PMID 12234960, 12624637, 12842839]
STAT1 (Signal transducer and activator of transcription 1-alpha/beta) induces transcription of CDKN1B [ExTRI, GEREDB, NTNU.Curated, PAZAR, DoRothEA confidence D; PMID 18941537, 20407011, 17558387]
STAT3 (Signal transducer and activator of transcription 3) induces transcription of CDKN1B [ExTRI, NTNU.Curated, TRRUST, DoRothEA confidence D; PMID 10918585, 11920194, 18320073]
BRCA1 (Breast cancer type 1 susceptibility protein) induces transcription of CDKN1B [NTNU.Curated, SIGNOR, TRRUST; PMID 16331276, 18025037]
E2F4 (Transcription factor E2F4) induces transcription of CDKN1B [ExTRI, NTNU.Curated, PAZAR, TFactS, DoRothEA confidence D; PMID 15713665, 21311680]
EPAS1 (Endothelial PAS domain-containing protein 1) induces transcription of CDKN1B [GEREDB, PAZAR; PMID 19342889, 20061373]
ESR1 (Estrogen receptor) represses transcription of CDKN1B [ExTRI, PAZAR, TRRUST, DoRothEA confidence A; PMID 17163418, 17681750]
FOXA1 (Hepatocyte nuclear factor 3-alpha) induces transcription of CDKN1B [ExTRI, GEREDB, NTNU.Curated, PAZAR, SIGNOR, DoRothEA confidence D; PMID 16331276, 17163418]
ING4 (Inhibitor of growth protein 4) induces transcription of CDKN1B [TRRUST; PMID 18399550, 20707719]
MAX (Protein max) induces transcription of CDKN1B [ExTRI, IntAct; PMID 11313917, 18393360]
MYCN (N-myc proto-oncogene protein) induces transcription of CDKN1B [GEREDB, TRRUST, DoRothEA confidence D; PMID 14691455, 16618721]
PAX6 (Paired box protein Pax-6) induces transcription of CDKN1B [ExTRI, Pavlidis2021; PMID 17157287, 20053773]
PPARG (Peroxisome proliferator-activated receptor gamma) induces transcription of CDKN1B [ExTRI, GEREDB, NTNU.Curated; PMID 11034103, 15763423]
PROX1 (Prospero homeobox protein 1) induces transcription of CDKN1B [ExTRI, TRRUST, DoRothEA confidence D; PMID 17069925, 22508481]
SOX2 (Transcription factor SOX-2) induces transcription of CDKN1B [ExTRI, NTNU.Curated, Pavlidis2021; PMID 22469032, 22855803]
TRERF1 (Transcriptional-regulating factor 1) induces transcription of CDKN1B [ExTRI, GOA, NTNU.Curated; PMID 15899840, 17015480]
VDR (Vitamin D3 receptor) induces transcription of CDKN1B [DoRothEA-A, ExTRI, HTRI, HTRIdb, JASPAR, TRRUST, DoRothEA confidence A; PMID 15064717, 16518840]
COPS5 (COP9 signalosome complex subunit 5) represses transcription of CDKN1B [TRRUST; PMID 16951171]
CTNNB1 (Catenin beta-1) represses transcription of CDKN1B [TFactS; PMID 14557550]
ELK1 (ETS domain-containing protein Elk-1) regulates transcription of CDKN1B [DoRothEA-reviews, DoRothEA confidence A; PMID 19687146]
FHL2 (Four and a half LIM domains protein 2) induces transcription of CDKN1B [TRRUST; PMID 21377781]
FOSB+JUN complex represses transcription of CDKN1B [ExTRI, NTNU.Curated; PMID 19959471]
FOSB+JUNB complex represses transcription of CDKN1B [ExTRI, NTNU.Curated; PMID 19959471]
FOSB+JUND complex represses transcription of CDKN1B [ExTRI, NTNU.Curated; PMID 19959471]
FOSL1+JUN complex represses transcription of CDKN1B [ExTRI, NTNU.Curated; PMID 19959471]
FOSL1+JUNB complex represses transcription of CDKN1B [ExTRI, NTNU.Curated; PMID 19959471]
FOSL1+JUND complex represses transcription of CDKN1B [ExTRI, NTNU.Curated; PMID 19959471]
FOSL2+JUN complex represses transcription of CDKN1B [ExTRI, NTNU.Curated; PMID 19959471]
FOSL2+JUNB complex represses transcription of CDKN1B [ExTRI, NTNU.Curated; PMID 19959471]
FOSL2+JUND complex represses transcription of CDKN1B [ExTRI, NTNU.Curated; PMID 19959471]
FOS+JUN complex represses transcription of CDKN1B [ExTRI, NTNU.Curated; PMID 19959471]
FOS+JUNB complex represses transcription of CDKN1B [ExTRI, NTNU.Curated; PMID 19959471]
FOS+JUND complex represses transcription of CDKN1B [ExTRI, NTNU.Curated; PMID 19959471]
FOXP3 (Forkhead box protein P3) regulates transcription of CDKN1B [HTRIdb; PMID 20554955]
GATA1 (Erythroid transcription factor) induces transcription of CDKN1B [ExTRI, NTNU.Curated; PMID 17016599]
HOXB7 (Homeobox protein Hox-B7) represses transcription of CDKN1B [TRRUST, DoRothEA confidence D; PMID 21474578]
IRF9 (Interferon regulatory factor 9) induces transcription of CDKN1B [ExTRI, TRRUST, DoRothEA confidence D; PMID 15362048]
JUN complex represses transcription of CDKN1B [ExTRI, NTNU.Curated; PMID 19959471]
JUNB complex represses transcription of CDKN1B [ExTRI, NTNU.Curated; PMID 19959471]
JUNB+JUND complex represses transcription of CDKN1B [ExTRI, NTNU.Curated; PMID 19959471]
JUND complex represses transcription of CDKN1B [ExTRI, NTNU.Curated; PMID 19959471]
JUN+JUNB complex represses transcription of CDKN1B [ExTRI, NTNU.Curated; PMID 19959471]
JUN+JUND complex represses transcription of CDKN1B [ExTRI, NTNU.Curated; PMID 19959471]
KAT2B (Histone acetyltransferase KAT2B) induces transcription of CDKN1B [TRRUST; PMID 19525977]
MEN1 (Menin) induces transcription of CDKN1B [TRRUST; PMID 10523037]
NFYA (Nuclear transcription factor Y subunit alpha) induces transcription of CDKN1B [TRRUST, DoRothEA confidence D; PMID 15064717]
NFYB (Nuclear transcription factor Y subunit beta) induces transcription of CDKN1B [TRRUST, DoRothEA confidence D; PMID 15064717]
NFYC (Nuclear transcription factor Y subunit gamma) induces transcription of CDKN1B [TRRUST, DoRothEA confidence D; PMID 15064717]
OLIG2 (Oligodendrocyte transcription factor 2) induces transcription of CDKN1B [GEREDB, Pavlidis2021; PMID 16554441]
PGR (Progesterone receptor) induces transcription of CDKN1B [ExTRI, NTNU.Curated; PMID 17015480]
RUNX1 (Runt-related transcription factor 1) represses transcription of CDKN1B [ExTRI, NTNU.Curated; PMID 23487742]
RUNX2 (Runt-related transcription factor 2) induces transcription of CDKN1B [ExTRI, NTNU.Curated; PMID 22422618]
TLE4 (Transducin-like enhancer protein 4) induces transcription of CDKN1B [Pavlidis2021; PMID 19332113]
UTF1 (Undifferentiated embryonic cell transcription factor 1) induces transcription of CDKN1B [ExTRI, NTNU.Curated, TRRUST; PMID 23536577]
VHL (von Hippel-Lindau disease tumor suppressor) induces transcription of CDKN1B [TRRUST; PMID 10778984]
ZIC1 (Zinc finger protein ZIC 1) induces transcription of CDKN1B [ExTRI, NTNU.Curated; PMID 22799764]
ZNF300 (Zinc finger protein 300) represses transcription of CDKN1B [TRRUST, DoRothEA confidence D; PMID 21777376]
Transcription factors without a cited paper, each regulates transcription of CDKN1B: ETS1 [PAZAR, RegNetwork, TRED, DoRothEA confidence A]
hsa-miR-221 targets the mRNA of CDKN1B [miR2Disease, miRDeathDB, miRTarBase, miRecords, ncRDeathDB; PMID 18246122, 18708351, 19730150, 17569667, 17627278, 17721077, 17914108, 18155131, 18413744, 18417445, 18521080, 18834855, 18983236, 19088079, 19107213, 19150885, 19153141, 19424584, 19749093, 19859555, 20018759, 24586944, 25436097, 32590883, 21226887, 19767219, 20624000, 21355095, 21586237, 25394488]
hsa-miR-222-3p targets the mRNA of CDKN1B [miR2Disease, miRDeathDB, miRTarBase, miRecords, ncRDeathDB; PMID 18246122, 18708351, 17569667, 17627278, 17721077, 17914108, 18413744, 18417445, 18983236, 19107213, 19150885, 19153141, 19424584, 19859555, 20018759, 24137356, 33312752, 19107216, 21226887, 20624000, 21586237]
hsa-miR-221* targets the mRNA of CDKN1B [miRDeathDB, ncRDeathDB; PMID 18246122, 18708351, 19730150, 19767219, 20624000, 21355095, 21586237, 25394488]
hsa-miR-222-5p targets the mRNA of CDKN1B [miRDeathDB, ncRDeathDB; PMID 18246122, 18708351, 20624000, 21586237]
hsa-miR-24-3p targets the mRNA of CDKN1B [miRTarBase; PMID 20816961, 23553486, 26044523, 26847530]
hsa-miR-148a targets the mRNA of CDKN1B [miRTarBase; PMID 21552422, 27842905]
hsa-miR-181a-5p targets the mRNA of CDKN1B [miRTarBase, miRecords; PMID 19273599, 27534652]
hsa-miR-196a-5p targets the mRNA of CDKN1B [miRTarBase; PMID 22343731, 24423924]
hsa-miR-200b-3p targets the mRNA of CDKN1B [miRTarBase; PMID 24151081, 24667864]
hsa-miR-452 targets the mRNA of CDKN1B [miRTarBase, ncRDeathDB; PMID 24381057, 31933800]
hsa-miR-148a* targets the mRNA of CDKN1B [miRTarBase; PMID 27292025]
hsa-miR-150 targets the mRNA of CDKN1B [miRTarBase; PMID 32963616]
hsa-miR-155* targets the mRNA of CDKN1B [ncRDeathDB; PMID 21355095]
hsa-miR-155-5p targets the mRNA of CDKN1B [ncRDeathDB; PMID 21355095]
hsa-miR-17-5p targets the mRNA of CDKN1B [ncRDeathDB; PMID 18493594]
hsa-miR-182-5p targets the mRNA of CDKN1B [miRTarBase; PMID 23249749]
hsa-miR-192* targets the mRNA of CDKN1B [ncRDeathDB; PMID 25566965]
hsa-miR-192-5p targets the mRNA of CDKN1B [ncRDeathDB; PMID 25566965]
hsa-miR-194-5p targets the mRNA of CDKN1B [miRTarBase; PMID 23584484]
hsa-miR-196b-5p targets the mRNA of CDKN1B [miRTarBase; PMID 33842615]
hsa-miR-296 targets the mRNA of CDKN1B [miRecords; PMID 20485139]
hsa-miR-340-5p targets the mRNA of CDKN1B [ncRDeathDB; PMID 25151966]
hsa-miR-340;hsa-miR-340* targets the mRNA of CDKN1B [ncRDeathDB; PMID 25151966]
hsa-miR-34c-3p targets the mRNA of CDKN1B [ncRDeathDB; PMID 25683915]
hsa-miR-34c-5p targets the mRNA of CDKN1B [ncRDeathDB; PMID 25683915]
hsa-miR-365b-3p targets the mRNA of CDKN1B [ncRDeathDB; PMID 23660406]
hsa-miR-452* targets the mRNA of CDKN1B [ncRDeathDB; PMID 24381057]
hsa-miR-575 targets the mRNA of CDKN1B [miRTarBase; PMID 32929377]
hsa-miR-802 targets the mRNA of CDKN1B [ncRDeathDB; PMID 24460254]
Small molecules without a cited paper, each acts on CDKN1B: 126941, 208908, 2733335, 31703, 444795, 5978 [CancerDrugsDB]
Phosphorylation at Ser10 by UHMK1 [HPRD, KEA, PhosphoSite, REACH, RLIMS-P, Reactome, SIGNOR, Sparser, dbPTM, phosphoELM; PMID 12042314, 12093740, 12482975, 14504289, 15302935, 15735731, 10831586, 12782393, 18384876, 20811053, 21045138, 26528715, 27259381, 30393128, 32086342, 33444777]; CDK2 [BEL-Large-Corpus, KEA, Sparser; PMID 12042314, 12093740, 12482975, 14504289, 15302935, 15735731, 17570479, 15212693, 18384876]; CDK5 [REACH, RLIMS-P, SIGNOR, Sparser; PMID 20519948, 20810788, 23294285, 25205104, 25452716, 26146988, 32086342]; DYRK1B [KEA, REACH, RLIMS-P, SIGNOR, Sparser; PMID 15010468, 15546868, 18818203, 23528858, 25476896, 26307683]; CDK16 [PhosphoSite, REACH, RLIMS-P, SIGNOR, Sparser; PMID 25205104, 25790448, 27351680, 29629337, 32086342]; AKT1 [HPRD, PhosphoSite, REACH, RLIMS-P, phosphoELM; PMID 16780593, 23576547]; HIPK2 [HPRD, PhosphoSite, REACH, RLIMS-P, SIGNOR, phosphoELM; PMID 21715331, 24806449]; MAPK1 [HPRD, PhosphoSite, SIGNOR, phosphoELM; PMID 10831586]; DYRK1A [REACH, SIGNOR, Sparser; PMID 24806449]; CDK6 [HPRD, PhosphoSite, RLIMS-P, SIGNOR, phosphoELM; PMID 16160006]; CCNY [SIGNOR; PMID 25205104]; CAMK2A [HPRD, PhosphoSite, phosphoELM]; RPS6KA1 [PhosphoSite]; RPS6KA3 [PhosphoSite]; PDK1 [HPRD, PhosphoSite, phosphoELM]
Phosphorylation at Tyr74 by SRC [HPRD, KEA, PhosphoSite, REACH, RLIMS-P, SIGNOR, Sparser, dbPTM, phosphoELM; PMID 17254967, 18627125, 21045138, 22570868, 28882106, 29899857, 32664483, 33166394]; YES1 [HPRD, KEA, PhosphoSite, phosphoELM; PMID 17254967]
Phosphorylation at Ser83 by CSNK2A1 [KEA, PhosphoSite, phosphoELM; PMID 15034923]
Phosphorylation at Tyr88 by SRC [HPRD, KEA, PhosphoSite, REACH, Reactome, SIGNOR, Sparser, phosphoELM; PMID 17254967, 20519948, 20966355, 21045138, 22570868, 28522571, 29899857, 32664483, 33166394]; LYN [HPRD, KEA, PhosphoSite, REACH, Reactome, SIGNOR, Sparser, phosphoELM; PMID 17254966, 17254967, 20966355, 21423214, 22988851]; ABL1 [HPRD, KEA, PhosphoSite, REACH, RLIMS-P, Reactome, SIGNOR, dbPTM, phosphoELM; PMID 17254966, 22988851, 16195327]; JAK2 [REACH, RLIMS-P, Reactome, SIGNOR, Sparser; PMID 21423214, 25463440]; FLT3 [SIGNOR, Sparser; PMID 28522571]; YES1 [HPRD, KEA, PhosphoSite, phosphoELM; PMID 17254967]
Phosphorylation at Tyr89 by SRC [PhosphoSite, SIGNOR, phosphoELM; PMID 17254967]; ABL1 [PhosphoSite, phosphoELM]; YES1 [PhosphoSite, phosphoELM]
Dephosphorylation at Ser140 by PPM1D [SIGNOR; PMID 31959038]
Phosphorylation at Ser140 by ATM [PhosphoSite, REACH, RLIMS-P, SIGNOR, Sparser; PMID 27611996, 30208970, 32933137]; PRKDC [PhosphoSite]
Phosphorylation at Thr157 by AKT1 [HPRD, KEA, NCI-PID, PhosphoSite, REACH, RLIMS-P, Reactome, SIGNOR, Sparser, dbPTM, phosphoELM; PMID 12244301, 17570479, 12244302, 12244303, 16780593, 18570873, 20688159, 24651496, 26053093, 18593906]; SGK1 [HPRD, PhosphoSite, REACH, SIGNOR, Sparser, phosphoELM; PMID 18570873, 20966355, 24949832, 25684140, 26684356, 31863533, 32728395, 33542904]; AKT2 [Reactome, SIGNOR; PMID 12244303]; CAMK1 [PhosphoSite, REACH, RLIMS-P, SIGNOR, Sparser; PMID 23707388]; PIM1 [HPRD, PhosphoSite, SIGNOR, phosphoELM; PMID 18593906]; PDK1 [HPRD, PhosphoSite, phosphoELM]
Phosphorylation at Ser160 by GSK3B [REACH, SIGNOR, Sparser; PMID 21439087]
Phosphorylation at Ser161 by GSK3B [REACH, SIGNOR, Sparser; PMID 21439087]
Phosphorylation at Ser178 by MAPK1 [KEA, PhosphoNetworks, PhosphoSite, SIGNOR, phosphoELM; PMID 10831586]
Phosphorylation at Ser183 by CHUK [REACH, SIGNOR, Sparser; PMID 23602409]
Dephosphorylation at Thr187 by PPM1H [DEPOD]
Phosphorylation at Thr187 by CDK2 [HPRD, KEA, PhosphoSite, REACH, RLIMS-P, SIGNOR, Sparser, phosphoELM; PMID 10831586, 12042314, 12700233, 15735731, 17254966, 9192873, 10679394, 11223033, 11463388, 11485822, 11565035, 12188931, 12753918, 14597415, 15011833, 15122251, 15475007, 15980415, 15996662, 16229012, 16492801, 16780593, 17088910, 17096381, 17254967, 17409098, 17602833, 17671428, 17997402, 18384876, 18615582, 19204084, 19648963, 19908243, 20519948, 20810788, 21187893, 21423214, 21424700, 22028818, 22120635, 22492278, 22721951, 22733130, 22988851, 23029392, 23255047, 23409140, 23589337, 23762493, 24336329, 25463440, 25486476, 25818643, 26279144, 26416244, 26701207, 26987798, 27282251, 28488737, 28601655, 30003124, 30534074, 30992462, 31080801, 31822694, 32429232, 33166394, 33422522, 34068643, 34407842, 9388487, 9399644]; MAPK1 [BEL-Large-Corpus, HPRD, KEA, PhosphoNetworks, PhosphoSite, REACH, phosphoELM; PMID 10831586, 12042314, 12700233, 15735731, 9192873, 15212693, 23029392]; CDK1 [PhosphoSite, REACH, RLIMS-P, SIGNOR, Sparser; PMID 10931950, 16492801, 21490307, 23455152, 25032860, 31822694]; CDK5 [REACH, RLIMS-P, SIGNOR, Sparser; PMID 20810788, 26146988, 27283769]; CDK6 [HPRD, PhosphoSite, REACH, RLIMS-P, SIGNOR, phosphoELM; PMID 16160006, 22375140, 24086175]; AKT1 [dbPTM; PMID 12042314, 16209941]; EPHB3 [REACH, SIGNOR, Sparser; PMID 10389236]; CDK8 [REACH, RLIMS-P, SIGNOR, Sparser; PMID 25818643]; MAPK3 [HPRD, PhosphoSite, SIGNOR, phosphoELM; PMID 10931950]
Phosphorylation at Thr198 by RPS6KA1 [HPRD, PhosphoSite, REACH, RLIMS-P, Sparser, phosphoELM; PMID 19470470, 21062737, 21981278, 24097826, 27510838, 29410088]; SGK1 [HPRD, PhosphoSite, REACH, SIGNOR, Sparser, phosphoELM; PMID 18570873, 20966355, 21531565, 26344141, 31863533]; AKT1 [HPRD, PhosphoSite, REACH, RLIMS-P, SIGNOR, Sparser, phosphoELM; PMID 12042314, 18710949, 26053093]; PIM1 [HPRD, PhosphoSite, REACH, SIGNOR, Sparser, phosphoELM; PMID 18593906, 21062737]; PRKAA1 [HPRD, PhosphoSite, REACH, SIGNOR, phosphoELM; PMID 25122135, 30033086]; RPS6KA3 [HPRD, KEA, PhosphoNetworks, PhosphoSite, phosphoELM; PMID 12042314, 14504289]; RPS6KA2 [HPRD, PhosphoSite, phosphoELM; PMID 14504289]; CAMK1 [PhosphoSite, REACH, SIGNOR, Sparser; PMID 23707388]; RPS6KA5 [HPRD, PhosphoSite, phosphoELM]; RPS6KA4 [HPRD, PhosphoSite, phosphoELM]; RPS6KA6 [HPRD, PhosphoSite, phosphoELM]; RSKR [HPRD, PhosphoSite, phosphoELM]
Binding partners, no direction known: ARHGDIA [HPRD, SPIKE; PMID 16169070]; CCNB1 [HINT, HPRD, IntAct, SPIKE; PMID 26496610, 31822694, 33961781, 34591612, 8756624, 17145710]; CDC34 [BioGRID, HINT; PMID 19123975, 30113882]; CUL4A [BioGRID, HPRD; PMID 19056892, 16537899]; FOXO6 [KEGG]; GRB2 [DIP, DOMINO, HINT, HPRD, InnateDB, Lit-BM-17, SPIKE; PMID 19523899, 11278754, 16189514]; KPNA3 [HPRD, SPIKE; PMID 15057270, 17145710]; KPNA5 [HINT, HPRD, IntAct, SPIKE; PMID 15057270, 22770219, 17145710]; MCM7 [DOMINO, HPRD, Lit-BM-17; PMID 16289477]; PIN1 [ELM, InnateDB, LMPID; PMID 19584057]; SFN [HINT, InnateDB; PMID 14504289]; TRAF2 [HINT, HPRD, IntAct, SPIKE; PMID 25910212, 16189514, 25241761, 31515488, 16713569]; UBB [HINT, HPRD, Wang; PMID 15469821, 16123592, 16209941]; UCHL1 [HPRD, SPIKE; PMID 12082530, 16189514]; XPO1 [BioGRID, HINT, HPRD; PMID 11889117, 12529437]; YWHAB [HINT, HPRD, InnateDB, SPIKE; PMID 14504289, 15057270, 17470459, 17145710]; YWHAG [HPRD, SPIKE; PMID 15057270, 17145710]

Intercellular roles and location: intracellular
SIGNOR pathways: Acute Myeloid Leukemia; Cell cycle: G1/S phase transition; Integrin Signaling; Tenascin-C in PDAC
NetPath pathways: Advanced glycation end-products (AGE/RAGE); Gastrin; Oncostatin-M (OSM); Thyroid-stimulating hormone (TSH)